Organism: Pseudomonas aeruginosa PAO1
Source: RegPrecise 3
Regulator type: Transcription factor
Size: 3 genes in 2 operons
Method: comparative genomics reconstruction; positions are relative to the first gene's start codon

Regulated operons:
- cysI-COG3749. Site: ATCTGATGTGTTTTT-(9)-ATCTGCCGCTGTTTC at -183 (score 7.9). Genes: cysI (PA4130): Sulfite reductase [NADPH] hemoprotein beta-component (EC 1.8.1.2); COG3749 (PA4129): Oxidoreductase probably involved in sulfite reduction.
- ccoN. Site: ATCTGATACCCAAAT-(9)-ACCTGAAGCTGTTTT at -137 (score 7.2). Genes: ccoN (PA4133): Cytochrome c oxidase subunit CcoN (EC 1.9.3.1).

Regulon: YdcR regulon
Regulator family: GntR/MocR
Regulator locus tag: PA4132
Regulog: YdcR - Pseudomonadaceae
